ZNF644: innate immunity interactions
Curated in InnateDB. Organism: Homo sapiens.

EGR1 interacts with ZNF644 (physical association; ZNF644 dna). chromatin immunoprecipitation assay, monocyte, peripheral blood, PMID 19374776